SEPTIN4-AS1 (Homo sapiens): relations recorded in Comparative Toxicogenomics Database

SEPTIN4-AS1 is affected by propofol [PMID 35238236]; silicon dioxide [PMID 34973136].